Pathway: L-asparagine biosynthesis
Organism: Salmonella paratyphi C (strain RKS4594)

Class: Amino-acid biosynthesis

Sub-pathway: L-asparagine from L-aspartate (ammonia route)
Step 1 of 1: Aspartate--ammonia ligase, gene asnA (SPC_3962), UniProt C0Q2P4, EC 6.3.1.1
  L-aspartate + NH4(+) + ATP = L-asparagine + AMP + diphosphate + H(+) [RHEA:11372]
  Location: Cytoplasm
  Evidence for the pathway: by sequence model
